2,3-bis-O-sesterterpanyl-sn-glycero-1-phospho-1'-myo-inositol (cpd47648) in ModelSEED biochemistry

formula C59H118O11P, charge -1, mass 1034.548; SMILES CC(C)CCC[C@@H](C)CCC[C@@H](C)CCC[C@@H](C)CCC[C@@H](C)CCOC[C@@H](COP(=O)([O-])O[C@@H]1[C@H](O)[C@H](O)[C@@H](O)[C@H](O)[C@H]1O)OCC[C@H](C)CCC[C@H](C)CCC[C@H](C)CCC[C@H](C)CCCC(C)C; InChIKey QOSPLQZCACBVCZ-IWWSLJQCSA-M

Synonyms: 2,3-bis-O-(sesterterpanyl)-sn-glycerophosphoinositol; saturated C25,25 archaetidylinositol

MetaCyc CPD-25561

Formed in:
- H2O + 2,3-bis-O-sesterterpanyl-sn-glycero-1-phospho-1'-myo-inositol 3-phosphate => Phosphate + 2,3-bis-O-sesterterpanyl-sn-glycero-1-phospho-1'-myo-inositol (rxn58928)
Consumed in:
- UDP-glucose + 2,3-bis-O-sesterterpanyl-sn-glycero-1-phospho-1'-myo-inositol <=> UDP + H+ + 2,3-bis-O-sesterterpanyl-sn-glycero-1-phospho-1'-(2'-O-alpha-D-glucosyl)-myo-inositol (rxn57086)